3-O-[alpha-L-Rha-(1->4)-[alpha-L-Rha-(1->2)]-beta-D-Glc]-diosgenin (cpd31850) in ModelSEED biochemistry

formula C45H72O16, charge 0, mass 869.054; SMILES C[C@@H]1CCC2(OC1)O[C@H]1C[C@H]3[C@@H]4CC=C5C[C@@H](O[C@@H]6O[C@H](CO)[C@@H](O[C@@H]7O[C@@H](C)[C@H](O)[C@@H](O)[C@H]7O)[C@H](O)[C@H]6O[C@@H]6O[C@@H](C)[C@H](O)[C@@H](O)[C@H]6O)CC[C@]5(C)[C@H]4CC[C@]3(C)C1[C@@H]2C; InChIKey VNONINPVFQTJOC-RDHLIRIESA-N

Synonyms: dioscin

MetaCyc CPD-15438

Consumed in:
- 2 H2O + 3-O-[alpha-L-Rha-(1->4)-[alpha-L-Rha-(1->2)]-beta-D-Glc]-diosgenin => 2 L-Rhamnose + 3-O-beta-D-glucosyl-diosgenin (rxn45547, EC 3.2.1.190)
- 3 H2O + 3-O-[alpha-L-Rha-(1->4)-[alpha-L-Rha-(1->2)]-beta-D-Glc]-diosgenin => D-Glucose + 2 L-Rhamnose + (3beta,25R)-spirost-5-en-3-ol (rxn45667, EC 3.2.1.189)